# Thrombospondin 1 complex
Organism: Homo sapiens
Complex Portal accession: CPX-1785
Also called: TSP1 trimer; TSP-1 trimer
Assembly: Homotrimer

Secreted glycoprotein that functions during the tissue remodeling that is associated with development, wound healing, synaptogenesis, angiogenesis, and cancer. Through its interactions with proteins and proteoglycans, such as glycosaminoglycans, low density lipoprotein receptor-related protein-1, various integrins, calreticulin, and fibrinogen, TSP-1 functions at the interface of the cell membrane and the extracellular matrix to regulate matrix structure and cellular behaviour.

Gene Ontology: integrin binding (GO:0005178); endothelial cell-cell adhesion (GO:0071603); thrombospondin complex (GO:1990341); calcium ion binding (GO:0005509); collagen binding (GO:0005518)

Components:
1. THBS1 (Thrombospondin-1, UniProt P07996), 3 copies

Reactome: R-HSA-265405, R-HSA-549142
Evidence: biological system reconstruction evidence based on inference from background scientific knowledge used in manual assertion (ECO:0005547)
References: PMID 15094115